EC 1.14.13.172: salicylate 5-hydroxylase (BRENDA)
Reaction: salicylate + NADH + H+ + O2 = 2,5-Dihydroxybenzoate + NAD+ + H2O
Class: Oxidoreductases > Acting on paired donors, with incorporation or reduction of molecular oxygen > With NADH or NADPH as one donor, and incorporation of one atom of oxygen into the other donor
Synonyms: nagG, NagGH, nagH, S5H, SAL5H, SalABCD, SALD
KEGG pathways: Microbial metabolism in diverse environments; Naphthalene degradation
MetaCyc pathways: salicylate degradation II; salicylate glucosides biosynthesis II

Suemori, A.; Nakajima, K.; Kurane, R.; Nakamura, Y. Physicochemical and immunochemical characterization of salicylate 5-hydroxylase, m-hydroxybenzoate 6-hydroxylase and p-hydroxybenzoate 3-hydroxylase from Rhodococcus erythropolis (1995), Biotechnol. Lett., 17, 1063-1068.
Organisms: Rhodococcus erythropolis, Rhodococcus erythropolis S1
Substrates and products: salicylate + NADH + H+ + O2 -> 2,5-dihydroxybenzoate + NAD+ + H2O [Rhodococcus erythropolis, Rhodococcus erythropolis S1]; salicylate + NADPH + H+ + O2 -> 2,5-dihydroxybenzoate + NADP+ + H2O [Rhodococcus erythropolis, Rhodococcus erythropolis S1]
Cofactors: NADH [Rhodococcus erythropolis]; NADPH [Rhodococcus erythropolis]
Subunits: homotetramer (4 * 45000, SDS-PAGE) [Rhodococcus erythropolis]
Molecular weight: 45000 Da (4 * 45000, SDS-PAGE) [Rhodococcus erythropolis]; 180000 Da (gel filtration) [Rhodococcus erythropolis]
Names used: SAL5H [Rhodococcus erythropolis]

Fang, T.; Zhou, N.Y. Purification and characterization of salicylate 5-hydroxylase, a three-component monooxygenase from Ralstonia sp. strain U2 (2014), Appl. Microbiol. Biotechnol., 98, 671-679.
Organisms: Ralstonia sp., Ralstonia sp. U2
Protein: nagG (O52379), nagH (O52380) (large oxygenase component and small oxagenase component) [Ralstonia sp., Ralstonia sp. U2]
Natural substrates and products: salicylate + NADH + H+ + O2 -> 2,5-dihydroxybenzoate + NAD+ + H2O [Ralstonia sp., Ralstonia sp. U2]; salicylate + NADPH + H+ + O2 -> 2,5-dihydroxybenzoate + NADP+ + H2O [Ralstonia sp., Ralstonia sp. U2]
Substrates and products: 2,4-dihydroxybenzoate + NADH + H+ + O2 -> ? [Ralstonia sp., Ralstonia sp. U2]; 2,6-dihydroxybenzoate + NADH + H+ + O2 -> ? [Ralstonia sp., Ralstonia sp. U2]; 2-nitrophenol + NADH + H+ + O2 -> ? [Ralstonia sp., Ralstonia sp. U2]
Cofactors: NADH [Ralstonia sp.]; NADPH [Ralstonia sp.]; [2Fe-2S]-center [Ralstonia sp.]
Metals and ions: Iron (the enzyme contains one Rieske-type [2Fe-2S] cluster and 7.5 g iron per mol enzyme) [Ralstonia sp.]
KM: 0.05641 mM for NADPH (in 50 mM MES buffer (pH 6.4), at 22°C) [Ralstonia sp.]; 0.05976 mM for NADH (in 50 mM MES buffer (pH 6.4), at 22°C) [Ralstonia sp.]; 0.1071 mM for salicylate (in 50 mM MES buffer (pH 6.4), at 22°C) [Ralstonia sp.]; 0.3284 mM for 2-Nitrophenol (in 50 mM MES buffer (pH 6.4), at 22°C) [Ralstonia sp.]; 0.9398 mM for 2,6-dihydroxybenzoate (in 50 mM MES buffer (pH 6.4), at 22°C) [Ralstonia sp.]
Specific activity: 107.1 µmol/min/mg (after 124fold purification, in 50 mM MES buffer (pH 6.4), at 22°C) [Ralstonia sp.]
Subunits: heterohexamer (3 * 51000 + 3 * 18800, His6-tagged enzyme, calculated from amino acid sequence) [Ralstonia sp.]; heterohexamer (3 * 52000 + 3 * 20000, His6-tagged enzyme, SDS-PAGE) [Ralstonia sp.]
Molecular weight: 18800 Da (3 * 51000 + 3 * 18800, His6-tagged enzyme, calculated from amino acid sequence) [Ralstonia sp.]; 20000 Da (3 * 52000 + 3 * 20000, His6-tagged enzyme, SDS-PAGE) [Ralstonia sp.]; 51000 Da (3 * 51000 + 3 * 18800, His6-tagged enzyme, calculated from amino acid sequence) [Ralstonia sp.]; 52000 Da (3 * 52000 + 3 * 20000, His6-tagged enzyme, SDS-PAGE) [Ralstonia sp.]; 195200 Da (gel filtration) [Ralstonia sp.]
Cloning: expressed in Escherichia coli BL21(DE3) cells [Ralstonia sp.]
Purification: the three-component Fe-S protein complex (NagAaGHAb) of the enzyme is purified by HisTrap column chromatography and Sephadex G-25 gel filtration [Ralstonia sp.]
Names used: NagGH [Ralstonia sp.]; S5H [Ralstonia sp.]

Fuenmayor, S.L.; Wild, M.; Boyes, A.L.; Williams, P.A. A gene cluster encoding steps in conversion of naphthalene to gentisate in Pseudomonas sp. strain U2 (1998), J. Bacteriol., 180, 2522-2530.
Organisms: Pseudomonas sp., Pseudomonas sp. U2
Protein: nagG (O52379), nagH (O52380) (large oxygenase component and small oxagenase component) [Pseudomonas sp., Pseudomonas sp. U2]
Natural substrates and products: salicylate + NADH + H+ + O2 -> 2,5-dihydroxybenzoate + NAD+ + H2O [Pseudomonas sp., Pseudomonas sp. U2]; salicylate + NADPH + H+ + O2 -> 2,5-dihydroxybenzoate + NADP+ + H2O [Pseudomonas sp., Pseudomonas sp. U2]
Cofactors: NADH [Pseudomonas sp.]; NADPH [Pseudomonas sp.]; [2Fe-2S]-center (contains a Rieske-type iron-sulfur center) [Pseudomonas sp.]
Subunits: x * 48799 + x * 18800, calculated from amino acid sequence [Pseudomonas sp.]
Molecular weight: 18800 Da (x * 48799 + x * 18800, calculated from amino acid sequence) [Pseudomonas sp.]; 48799 Da (x * 48799 + x * 18800, calculated from amino acid sequence) [Pseudomonas sp.]
Cloning: expressed in Escherichia coli DH5alpha cells [Pseudomonas sp.]
Names used: nagG (subunit) [Pseudomonas sp.]; NagGH [Pseudomonas sp.]; nagH (subunit) [Pseudomonas sp.]

Zhou, N.Y.; Al-Dulayymi, J.; Baird, M.S.; Williams, P.A. Salicylate 5-hydroxylase from Ralstonia sp. strain U2: a monooxygenase with close relationships to and shared electron transport proteins with naphthalene dioxygenase (2002), J. Bacteriol., 184, 1547-1555.
Organisms: Ralstonia sp., Ralstonia sp. U2
Protein: nagG (O52379), nagH (O52380) (large oxygenase component and small oxagenase component) [Ralstonia sp., Ralstonia sp. U2]
Substrates and products: no activity is detected against 2-hydroxycinnamate, 3-hydroxycinnamate, 2-hydroxyphenylacetate, 3-hydroxyphenylacetate, 2-hydroxybenzophenone, 1-hydroxy-2-naphthoate, 4-methoxysalicylate, and 2-hydroxyacetophenone [Ralstonia sp., Ralstonia sp. U2]; salicylate + NADH + H+ + O2 -> 2,5-dihydroxybenzoate + NAD+ + H2O [Ralstonia sp., Ralstonia sp. U2]
Cofactors: NADH [Ralstonia sp.]
Specific activity: 0.051 µmol/min/mg (in 50 mM MES buffer, pH 6.4, at 30°C) [Ralstonia sp.]
Cloning: expressed in Escherichia coli BL21(DE3)/pLysS cells [Ralstonia sp.]
Names used: NagGH [Ralstonia sp.]; S5H (a three-component system consisting of NagGH (the oxygenase components), NagAa (ferredoxin reductase), and NagAb (ferredoxin)) [Ralstonia sp.]

Sun, X.; Lin, Y.; Yuan, Q.; Yan, Y. Precursor-directed biosynthesis of 5-hydroxytryptophan using metabolically engineered E. coli (2015), ACS Synth. Biol., 4, 554-558 .
Organisms: Cupriavidus necator
Protein: nagG (Q0KB56)
Natural substrates and products: salicylate + NADH + H+ + O2 -> 2,5-dihydroxybenzoate + NAD+ + H2O
Substrates and products: anthranilate + NADH + H+ + O2 -> 5-hydroxyanthranilate + NAD+ + H2O; 2-aminobenzoate might be a substrate for the enzyme
Cofactors: SalABCD requires NAD(P)H as the cofactor instead of BH4; NADH
Function: physiological function (enzyme S5H hydroxylates salicylate into gentisate and is involved in the degradation of aromatic compounds. SalD is an essential component of the S5H complex)
Variants: precursor-directed biosynthesis of 5-hydroxytryptophan using metabolically engineered Escherichia coli and involving the salicylate 5-hydroxylase from Ralstonia eutropha strain H16
Cloning: enzyme S5H is encoded in the salABCD gene cluster, which locates on the chromosome rather than on a mobile plasmid, functional recombinant expression in Escherichia coli
Names used: nagG; nagG (oxygenase component); S5H; SalABCD; SALD (enzyme complex component)

Hou, Y.J.; Guo, Y.; Li, D.F.; Zhou, N.Y. Structural and biochemical analysis reveals a distinct catalytic site of salicylate 5-monooxygenase NagGH from Rieske dioxygenases (2021), Appl. Environ. Microbiol., 87, e01629 .
Organisms: Ralstonia sp.
Protein: nagAa (O52378), nagAb (O52381), nagG (O52379), nagH (O52380) (O52378 i.e. reductase component NagAa, O52381 i.e. ferredoxin component NagAb, O52379 i.e. large oxygenase component NagH, O52380 i.e. small oxygenase component NagH)
Metals and ions: Iron (nonheme iron site)
Crystal structure: structure of the oxygenase component NagGH. The large subunit NagG and small subunit NagH share the same fold as that for their counterparts of Rieske dioxygenases and assemble the same alpha3beta3 hexamer. A potential substrate-binding pocket is observed in the vicinity of the nonheme iron site. Its positively charged residue Arg323 is surrounded by hydrophobic residues. The shift of nonheme iron atom caused by residue Leu228 disrupts the usual substrate pocket observed in other Rieske oxygenases. Residue Asn218 is involved in substrate binding and oxidation, but residues Gln316 and Ser367 play a more important role in substrate oxidation than Asn218

Rogers, M.S.; Lipscomb, J.D. Salicylate 5-hydroxylase intermediates in aromatic hydroxylation by a Rieske monooxygenase (2019), Biochemistry, 58, 5305-5319 .
Organisms: Ralstonia sp.
Protein: nagAa (O52378), nagAb (O52381), nagG (O52379), nagH (O52380) (O52378 i.e. reductase component NagAa, O52381 i.e. ferredoxin component NagAb cf. EC 1.18.1.7, O52379 i.e. large oxygenase component NagH, O52380 i.e. small oxygenase component NagH)
Substrates and products: salicylate + NADH + H+ + O2 -> 2,5-dihydroxybenzoate + NAD+ + H2O
Metals and ions: Iron (the reactive species that initiates catalysis appears to be an Fe(III)-superoxo species (or its electronic equivalent) which is made more reactive by the subsequent rapid transfer of an electron from the Rieske cluster. This transfer promotes O-O bond cleavage and drives the product forming reaction to completion)
KM: 0.0029 mM for salicylate (23°C, pH not specified in the publication)
kcat: 0.64 s-1 for salicylate (4°C, pH not specified in the publication); 1.86 s-1 for salicylate (23°C, pH not specified in the publication)
Function: metabolism (binding of salicylate and O2 is fast. Transfer of the Rieske electron required to form the gentisate product occurs through bonds over about 12 A and must also be very fast. The observed rate constant for this reaction is much slower than expected and sensitive to substrate type. A transient intermediate (lambdamax of 700 nm) with an EPR resonance at g 4.3 is observed after product is formed in the active site. Gentisate binds to the mononuclear iron via its C5-OH in the intermediate. Rereduction of the metal centers accelerates product release about 300fold)
Names used: S5HR

Sheng, H.; Jing, Y.; An, N.; Shen, X.; Sun, X.; Yan, Y.; Wang, J.; Yuan, Q. Extending the shikimate pathway for microbial production of maleate from glycerol in engineered Escherichia coli (2021), Biotechnol. Bioeng., 118, 1840-1850 .
Organisms: Ralstonia sp.
Protein: nagG (O52379), nagH (O52380) (O52379 i.e. large oxygenase component NagG, O52380 i.e. small oxygenase component NagH)
Application: synthesis (biosynthetic pathway for maleate production in engineered Escherichia coli. Expression of salicylate 5-hydroxylase, introduction of salicylate biosynthetic pathway and gentisate ring cleavage pathway allow the synthesis of maleate from glycerol. Further optimizations boost maleate titer to 2.4 g/l in shake flask experiments. Subsequent scale-up biosynthesis of maleate in a 3-l bioreactor under fed-batch culture conditions enables the production of 14.5 g/l of maleate)
Names used: nagG; nagH